UMP biosynthesis via salvage pathway in Listeria welshimeri serovar 6b (strain ATCC 35897 / DSM 20650 / CCUG 15529 / CIP 8149 / NCTC 11857 / SLCC 5334 / V8)

Class: Pyrimidine metabolism

Sub-pathway: UMP from uracil
Step 1 of 1: Uracil phosphoribosyltransferase, gene upp (lwe2487), UniProt A0ALM3, EC 2.4.2.9
  UMP + diphosphate = 5-phospho-alpha-D-ribose 1-diphosphate + uracil [RHEA:13017]
  Cofactors: Mg(2+)
  Regulation: Allosterically activated by GTP.
  Evidence for the pathway: by sequence model

Sub-pathway: UMP from uridine
Step 1 of 1: Uridine kinase, gene udk (lwe1510), UniProt A0AIU6, EC 2.7.1.48
  uridine + ATP = UMP + ADP + H(+) [RHEA:16825]
  cytidine + ATP = CMP + ADP + H(+) [RHEA:24674]
  Location: Cytoplasm
  Evidence for the pathway: by sequence model
